# KLC2-nKHC-uKHC kinesin complex
Organism: Mus musculus
Source: CORUM 5.0

Subunits:
Kif5a
Kif5b
Klc2